Phospholipid metabolism in Caulobacter vibrioides (strain ATCC 19089 / CIP 103742 / CB 15) (Caulobacter crescentus)

Class: Lipid metabolism

Member: Phosphate acyltransferase, gene plsX (CC_1368), UniProt Q9A8I5, EC 2.3.1.274
  a fatty acyl-[ACP] + phosphate = an acyl phosphate + holo-[ACP] [RHEA:42292]
  Location: Cytoplasm
  Evidence for the pathway: by sequence model
Member: Glycerol-3-phosphate acyltransferase, gene plsY (CC_2446), UniProt Q9A5K1, EC 2.3.1.275
  an acyl phosphate + sn-glycerol 3-phosphate = a 1-acyl-sn-glycero-3-phosphate + phosphate [RHEA:34075]
  Location: Cell inner membrane; Multi-pass membrane protein
  Function: Catalyzes the transfer of an acyl group from acyl-phosphate (acyl-PO(4)) to glycerol-3-phosphate (G3P) to form lysophosphatidic acid (LPA). This enzyme utilizes acyl-phosphate as fatty acyl donor, but not acyl-CoA or acyl-ACP.
  Evidence for the pathway: by sequence model
